Pathway figure: PGC-1 is essential in regulating mitochondrial biogenesis in ischemic stroke
Paper: Modulation of mitochondrial dysfunction: Mechanisms and strategies for the use of natural products to treat stroke. Na Qin, et al. Neural Regen Res. 2026 Jun;21(6). PMC13211836, F1
Automatic matches of the figure's words to Homo sapiens gene names (unchecked): UCP2, SOD2, TFAM, NRF1, SIRT1

Caption: PGC-1 is essential in regulating mitochondrial biogenesis in ischemic stroke.Under ischemic and hypoxic conditions, the production of cell energy decreases, leading to an increase in intracellular ADP/ATP ratio. This change can activate the energy-sensing molecule AMPK, which phosphorylates PGC-1 and enhances its activity. In addition, AMPK activation can also activate SIRT1 by increasing the level of NAD+. SIRT1 deacetylates PGC-1 and activates it. Under the ischemic condition, the accelerated breakdown of cellular ATP leads to increased adenosine. Adenosine activates PGC-1 through A1R. Activated PGC-1 enters the nucleus and binds to transcription factors NRF1/2 and PPAR, which can promote the transcription of TFAM and thus promote the synthesis of mitochondrial DNA and increase the number of mitochondria. PGC-1 can also stimulate the transcription of OXPHOS protein on the electron transport chain, facilitating mitochondrial biogenesis and energy supply recovery. Red arrows indicate an increase in ratios of ADP/ATP and NAD+/NADH. Black solid arrows represent signal transduction processes occurring within the cytoplasm. Black dashed arrows indicate signaling pathways that involve communication between the cytoplasm and the nucleus. A1R: Adenosine A1 receptor; ADP: adenosine diphosphate; AMPK: AMP-activated protein kinase; ATP: adenosine triphosphate; IS: ischemic stroke; NRF1/2: nuclear respiratory factor 1/2; OXPHOS: oxidative phosphorylation; PGC-1α: peroxisome proliferator-activated receptor gamma coactivator 1 alpha; PPARγ: peroxisome proliferator-activated receptor gamma; SIRT1: sirtuin 1; SOD2: superoxide dismutase 2; TFAM: mitochondrial transcription factor A
